Candidate Homo sapiens genes, from OCR of the figure and alias matching: ULK1, PINK1, USP30

Caption: Mitochondrial damage leads to loss of ATP generation and elevation in oxidative stress via generation of reactive oxygen species (ROS) and inflammatory signalling via the release of mitochondrial DNA (mtDNA) as a Danger-Associated Molecular Pattern. This can be mitigated through clearance and recycling of these damaged mitochondria through mitophagy. PINK1/Parkin-dependent mitophagy is the most well studied pathway and inducers of PINK1/Parkin, or inhibitors of USP30, may promoted this process. Alternative mitophagy pathways exist (e.g. BNIP3L/Nix, FUNDC1, iron-chelation) that may function to remove damaged mitochondria including under conditions where PINK1 or Parkin are compromised. Modulating mitophagy thorough one or more of these pathways is emerging as an potential therapeutic strategy in Parkinson's disease. Novel strategies to bypass these mitophagy pathways entirely are now being explored. AUTACs (Autophagy-targeting chimera) are heterobifunctional compounds consisting of a targeting ligand (that binds to a protein or organelle that is to be degraded) and a degradation tag [guanine derivative] that recruits the autophagy machinery. These bifunctional moieties are connected to each other through a flexible ‘linker’, and have been employed in experimental systems to trigger Parkin-independent mitophagy.
Paper: Therapeutic targeting of mitophagy in Parkinson's disease. Shashank Masaldan, et al. Biochem Soc Trans. 2022 Apr 29;50(2):783-797. PMC9162468, F2
Pathway figure: Therapeutic strategies to induce mitophagy
